Organism: Homo sapiens
Source: HPA subcellular, location

Members (252):
ACACA, ACTA2, ACTN1, ACTN2, ACTN3, ACTN4, AFAP1, ANG, ANKRD23, ANKRD62, APBB3, APPL1, ARAP2, ARHGAP21, ARHGAP33, ARL13A, ARSJ, ATG4A, ATP12A, ATP6V1H, AVEN, AXL, BBOX1, BCO1, BICDL2, BPIFB4, BRICD5, BZW2, CACNA1E, CALD1, CAMTA2, CCDC121, CCDC190, CCDC69, CCDC71L, CD274, CDC42EP1, CDC42EP3, CDC42EP4, CDK18, CLK4, CLUAP1, CNBD2, CNN1, CNN2, CNN3, CNNM4, CNR1, CORIN, CRK
CRTAP, CSNK1D, CTPS1, CYP20A1, DBN1, DDC, DDIT4L, DDR2, DDX59, DHDH, DMWD, DOCK1, EFR3B, ELMOD2, ENPP2, EPAS1, EPHA3, EQTN, ERBB3, ERVFRD-1, EXD3, FABP2, FAM167B, FAM216A, FCHSD2, FGD4, FHL2, FILIP1, FLNA, FLNB, FLT1, FMN2, FNDC7, FRMD1, FZD2, GABRA5, GAS7, GFRAL, GPR137, GPR27, GPX8, GRHL3, GSN, H1-0, HELZ, HS6ST3, ICOS, IFT46, ILK, IMPA1
INTS6, IQCG, KCNK6, KCNN1, KIF19, KLHL14, KLHL23, LAD1, LCP1, LIMA1, LIMCH1, LMO7, LMOD2, LPIN2, LRCH1, LRRFIP2, LSM6, LUZP1, LY6K, LYSMD4, LYZ, MACF1, MACIR, MAGEF1, MAP3K10, MAP3K6, MARCKSL1, MCMDC2, MPP4, MPRIP, MRPS10, MTMR9, MYH10, MYH9, MYLK, MYO3A, NAA60, NCOA5, NDC1, NEGR1, NEURL1B, NEXN, NFE2, NPFFR2, NPM3, NPTX2, NTN1, NUP85, ONECUT2, OSCP1
PALLD, PALMD, PARD6A, PARVA, PARVB, PAWR, PDLIM1, PDLIM2, PDLIM4, PDLIM7, PDRG1, PHOSPHO1, PKD2L1, PLAT, POU6F1, PPP1R12A, PPP1R12B, PPP2R3C, PPP4R1, PRKRIP1, PSMD1, PSTK, PTPN11, RAB8A, RAI14, RARA, RFLNB, RGS22, RGS7BP, RMDN1, RND1, RNF25, RTN4R, RTN4RL1, SCN9A, SCNN1D, SEC16B, SEPTIN1, SEPTIN10, SEPTIN2, SEPTIN3, SEPTIN5, SEPTIN7, SEPTIN8, SEPTIN9, SERPINB8, SHLD2, SIGLEC10, SIPA1L1, SLC25A48
SLC46A3, SLC5A9, SMTN, SPECC1L, SPRY2, SPRYD3, SRMS, SSH3, STMND1, STOX2, STRN3, SVIL, SWAP70, SYNPO, SYNPO2, SZT2, TAGLN2, TARS1, TAS2R10, TAX1BP3, TBC1D9B, TCTN1, TEKT5, TIGD6, TMEM109, TMEM17, TMEM50A, TMEM63B, TMOD3, TMTC2, TNFRSF10D, TNFRSF25, TNNC1, TPM1, TPM3, TPM4, TRIM71, TRMT10A, UQCC1, WDR47, WDR93, WWC3, XIRP1, XKR6, ZC2HC1A, ZFP62, ZNF185, ZNF74, ZNF846, ZSCAN22
ZSCAN29, ZYX

Category: Actin filaments